Pathway figure: Proposed model of the interaction between EV-D68 VP3 and MAVS
Paper: The structural protein VP3 of enterovirus D68 interacts with MAVS to inhibit the NF-κB signaling pathway. Honghua Chen, et al. J Virol. 2025 Apr;99(4). PMC11998529, F7
Automatic matches of the figure's words to Homo sapiens gene names (unchecked): IFIH1, RIGI, MAVS, RELA, SYT1, GORASP1, WNK1

Caption: Proposed model of the interaction between EV-D68 VP3 and MAVS. When cells are infected with SeV, or when MAVS is overexpressed in cells, MAVS is activated to initiate a series of downstream signals and interfere with viral replication. After the EV-D68 virus enters cells, it is recognized by RIG-I-like receptors and transmits signals to MAVS. The interaction of the structural protein VP3 of EV-D68 with MAVS includes: (1) VP3 of EV-D68 can bind to the TM domain of MAVS and induce MAVS leakage from the mitochondria; and (2) VP3 negatively regulates the NF-κB signaling pathway downstream of MAVS. RIG-I, retinoic acid-inducible gene I; MDA5, melanoma differentiation-gene 5; MAVS, mitochondrial antiviral signaling protein; NF-κB, nuclear factor kappa-B; IκB, inhibitor of NF-κB. The image was created with BioRender.com
